# Q8VHM7
Organism: Mus musculus

Ligands in cell-cell communication lists:
1. A0A0R4J1N5: listed by OmniPath ligrecextra; PMID 20061404
2. Ifnl2 (Interferon lambda-2): listed by OmniPath ligrecextra; stimulation; PMID 12469119, 28329704, 23331499, 17208301, 12974481
3. Ifnl3 (Interferon lambda-3): listed by OmniPath ligrecextra; stimulation; PMID 12469119, 28329704, 23331499, 17208301, 12974481
4. Il10 (Interleukin-10): listed by OmniPath ligrecextra; stimulation; PMID 20462497, 12513909, 9312047, 11485736, 12974481, 11035029, 33737461, 17208301, 23331499, 10347215
5. Il22 (Interleukin-22): listed by OmniPath ligrecextra; stimulation; PMID 10875937, 20462497, 12513909, 18509351, 17208301, 23331499, 29608910, 15120653
6. Il22b (Interleukin-22b): listed by OmniPath ligrecextra; stimulation; PMID 10875937, 20462497, 12513909, 18509351, 17208301, 23331499, 29608910, 15120653
7. Ucn2 (Urocortin-2): listed by OmniPath ligrecextra; PMID 11416224
8. Ucn3 (Urocortin-3): listed by OmniPath ligrecextra; PMID 11416224